A biochemical reaction

Equation
Deoxyuridine + 2-Oxoglutarate + Oxygen <=> Deoxyribonolactone + Uracil + Succinate + CO2

Compounds
- Oxygen (C00007, O2)
- CO2 (C00011, CO2)
- 2-Oxoglutarate (C00026, C5H6O5)
- Succinate (C00042, C4H6O4)
- Uracil (C00106, C4H4N2O2)
- Deoxyuridine (C00526, C9H12N2O5)
- Deoxyribonolactone (C02674, C5H8O4)

Substrate-product pairs
- Uracil / Deoxyuridine (RC00063)
- Deoxyuridine / Deoxyribonolactone (RC00729)

The reaction described above: 2-deoxyuridine,2-oxoglutarate:oxygen oxidoreductase (1'-hydroxylating)
KEGG reaction R02486

Enzymes
- pyrimidine-deoxynucleoside 1'-dioxygenase (EC 1.14.11.10)

Cross-references
- RHEA: 23319
